Pathway figure: HAF in the HIF signaling pathway
Paper: Dysregulation of ubiquitination modification in renal cell carcinoma. Hongjie You, et al. Front Genet. 2024;15(NA). PMC11693700, F2
Candidate Homo sapiens genes, from OCR of the figure and alias matching: F12, SART1, HIF1A, EPAS1, HIF3A, ARNT, ARNT2, BMAL1, NANOG, SOX2, POU5F1, POU5F1P3, POU5F1P4

Caption: The role of HAF in the HIF signaling pathway. HAF mediates HIF-1α polyubiquitination and degradation, binds and activates HIF-2α, and promotes the transcription of HIF-2α target genes including OCT-3/4, SOX2, and NANOG
